Functional regulatory network of the pathway
RNA-Seq Analysis of the Liver Transcriptome Reveals the Networks Regulating Treatment of Sitagliptin Phosphate plus Fuzhujiangtang Granule in the Zucker Diabetic Fatty Rats. Xuan Guo, et al. Evid Based Complement Alternat Med. 2020;2020:8463858. PMC7174946, F5
